CXCR4-GNA12/13-Rho signaling pathway
KEGG network element N00405, Homo sapiens
Type: Reference

Definition
CXCL12 -> CXCR4 -> GNA12/13 -> (ARHGEF12,ARHGEF1) -> RHOA -> ROCK1/2

Steps
1. CXCL12 activates CXCR4.
2. CXCR4 activates GNA12/13 (GNA12, GNA13).
3. GNA12/13 activates (ARHGEF12,ARHGEF1).
4. (ARHGEF12,ARHGEF1) activates RHOA.
5. RHOA activates ROCK1/2 (ROCK1, ROCK2).

Genes
CXCL12; C-X-C motif chemokine ligand 12 (GeneID 6387)
CXCR4; C-X-C motif chemokine receptor 4 (GeneID 7852)
GNA12; G protein subunit alpha 12 (GeneID 2768)
GNA13; G protein subunit alpha 13 (GeneID 10672)
ARHGEF12; Rho guanine nucleotide exchange factor 12 (GeneID 23365)
ARHGEF1; Rho guanine nucleotide exchange factor 1 (GeneID 9138)
RHOA; ras homolog family member A (GeneID 387)
ROCK1; Rho associated coiled-coil containing protein kinase 1 (GeneID 6093)
ROCK2; Rho associated coiled-coil containing protein kinase 2 (GeneID 9475)

Network maps
Human cytomegalovirus (HCMV) (nt06167)

Pathways
Regulation of actin cytoskeleton (hsa04810)

References
Juneja J and Casey PJ. Role of G12 proteins in oncogenesis and metastasis. Br J Pharmacol 158:32-40 (2009) doi:10.1111/j.1476-5381.2009.00180.x
Tan W et al. The Galpha13-Rho signaling axis is required for SDF-1-induced migration through CXCR4. J Biol Chem 281:39542-9 (2006) doi:10.1074/jbc.M609062200
